Reaction: N-Propylpiperidin-4-one (MNXM1137300) + NADPH (MNXM738702) = N-Propylpiperidin-4-ol (MNXM1137301) + NADP(+) (MNXM5)
Not balanced or not checked.

The same reaction in each source database:
- SABIO-RK: H+ + NADPH + N-Propylpiperidin-4-one = NADP+ + N-Propylpiperidin-4-ol

Names: tropinone reductase I
EC numbers: 1.1.1.206 (tropinone reductase I)
Source identifiers: SABIO-RK 15515
MetaNetX MNXR194949
